MNXR164146: beta-N-acetylglucosaminylglycopeptide beta-1,4-galactosyltransferase

Reaction: 4 UDP (MNXM1102128) + 4 H(+) (MNXM1) + a {beta-D-Gal-(1->4)-beta-D-GlcNAc-(1->2)-[beta-D-Gal-(1->4)-beta-D-GlcNAc-(1->4)]-alpha-D-Man-(1->3)-[beta-D-Gal-(1->4)-beta-D-GlcNAc-(1->2)-[beta-D-Gal-(1->4)-beta-D-GlcNAc-(1->6)]-alpha-D-Man-(1->6)]-beta-D-Man-(1->4)-beta-D-GlcNAc-(1->4)-beta-D-GlcNAc}-N-Asn-[protein] (MNXM743887) = 4 UDP-alpha-D-galactose (MNXM1104754) + N(4)-{beta-D-GlcNAc-(1->2)-[beta-D-GlcNAc-(1->4)]-alpha-D-Man-(1->3)-[beta-D-GlcNAc-(1->2)-[beta-D-GlcNAc-(1->6)]-alpha-D-Man-(1->6)]-beta-D-Man-(1->4)-beta-D-GlcNAc-(1->4)-beta-D-GlcNAc}-L-Asn residue (MNXM147893)
Mass and charge balanced.
EC numbers: 2.4.1.38 (beta-N-acetylglucosaminylglycopeptide beta-1,4-galactosyltransferase)

The same reaction in each source database:
- MetaCyc RXN-19001: 4 UDP-alpha-D-galactose + a {beta-D-GlcNAc-(1->2)-[beta-D-GlcNAc-(1->4)]-alpha-D-Man-(1->3)-[beta-D-GlcNAc-(1->2)-[beta-D-GlcNAc-(1->6)]-alpha-D-Man-(1->6)]-beta-D-Man-(1->4)-beta-D-GlcNAc-(1->4)-beta-D-GlcNAc}-N-Asn-[protein] => a {beta-D-Gal-(1->4)-beta-D-GlcNAc-(1->2)-[beta-D-Gal-(1->4)-beta-D-GlcNAc-(1->4)]-alpha-D-Man-(1->3)-[beta-D-Gal-(1->4)-beta-D-GlcNAc-(1->2)-[beta-D-Gal-(1->4)-beta-D-GlcNAc-(1->6)]-alpha-D-Man-(1->6)]-beta-D-Man-(1->4)-beta-D-GlcNAc-(1->4)-beta-D-GlcNAc}-N-Asn-[protein] + 4 UDP + 4 H+
- ModelSEED rxn48414: 4 UDP-D-galactopyranose + 24-26-N-linked-Glycan = 4 UDP + Galactosylated-N-Glycan
